RHEA:57564: (+)-cis-trans-nepetalactol + reduced [NADPH--hemoprotein reductase] + O2 = 7-deoxyloganetic alcohol + oxidized [NADPH--hemoprotein reductase] + H2O + H(+)

Left side:
- (+)-cis-trans-nepetalactol [(+)-iridodial lactol]: CHEBI:26; formula C10H16O2, charge 0; SMILES CC1=CO[C@@H](O)[C@H]2[C@@H]1CC[C@@H]2C
- reduced [NADPH--hemoprotein reductase]: GENERIC:11964; reactive part FMNH2 (CHEBI:57618)
- O2 [dioxygen]: CHEBI:15379; formula O2, charge 0; SMILES O=O
Right side:
- 7-deoxyloganetic alcohol: CHEBI:141988; formula C10H16O3, charge 0; SMILES C[C@H]1CC[C@@H]2C(CO)=CO[C@@H](O)[C@@H]21
- oxidized [NADPH--hemoprotein reductase]: GENERIC:11965; reactive part FMN (CHEBI:58210)
- H2O [water]: CHEBI:15377; formula H2O, charge 0; SMILES O
- H(+) [hydron]: CHEBI:15378; formula H, charge 1; SMILES [H+]
Reaction SMILES (left to right): [H][C@]12[C@H](O)OC=C(C)[C@@]1([H])CC[C@@H]2C.CC1=C(C)C=C2C(=C1)NC1=C(NC(=O)NC1=O)N2C[C@H](O)[C@H](O)[C@H](O)COP(=O)([O-])[O-].O=O>>[H][C@]12[C@H](O)OC=C(CO)[C@@]1([H])CC[C@@H]2C.CC1=C(C)C=C2C(=C1)/N=C1/C(=O)[N-]C(=O)N=C1N2C[C@H](O)[C@H](O)[C@H](O)COP(=O)([O-])[O-].[H]O[H].[H+]
Status: approved, chemically balanced.
Cross-references: MetaCyc RXN-19644
Comment: RHEA:57564 part-of RHEA:57560

Literature: PMID:24710322
